TDRD3
Type: protein
Organism: Homo sapiens
Identifier: Q9H7E2
Protein name: Tudor domain-containing protein 3

Targets:
TDRD3 acts, with unknown effect, on SNRPN by binding. PMID 15955813
TDRD3 is a component of TDRD3-TOP3B type IA topoisomerase complex (complex). PMID 24507716